# Targets of RSC2

Organism: Saccharomyces cerevisiae S288C
Source: Saccharomyces Genome Database

Activated targets (2):
- CUP1-1 (YHR053C), metallothionein CUP1-1: cellular response to copper ion; chromatin immunoprecipitation-qPCR, cellular response to copper ion
- CUP1-2 (YHR055C), metallothionein CUP1-2: cellular response to copper ion; chromatin immunoprecipitation-qPCR, cellular response to copper ion

Regulator gene: YLR357W, Rsc2p
